MNXR168920: cytochrome-b5 reductase

Reaction: 2 Fe(II)-[cytochrome b5] (MNXM1090125) + NAD(+) (MNXM8) = 2 Fe(III)-[cytochrome b5] (MNXM1090126) + NADH (MNXM10)
Not balanced or not checked.
EC numbers: 1.6.2.2 (cytochrome-b5 reductase)

The same reaction in each source database:
- Rhea 46680: 2 Fe(III)-[cytochrome b5] + NADH = 2 Fe(II)-[cytochrome b5] + NAD(+) + H(+)
